Rxrg: innate immunity interactions
Curated in InnateDB. Organism: Mus musculus.

- Crebbp interacts with Rxrg (physical association). two hybrid, PMID 8616895